Pathway figure: Proposed model summarizing the effect of streptolysin S on keratinocyte signaling during Streptococcus pyogenes infection
Paper: Streptolysin S Promotes Programmed Cell Death and Enhances Inflammatory Signaling in Epithelial Keratinocytes during Group A Streptococcus Infection. Rebecca A. Flaherty, et al. Infect Immun. 2015 Oct;83(10):4118-4133. PMC4567650, F12
Automatic matches of the figure's words to Homo sapiens gene names (unchecked): AKT1, RELB, REL, RELA, PCSK1, NFKB1, ALDH3A2, MAPK12, MAPK14, NFKB2, MAPK13, MAPK11

Caption: Proposed model summarizing the effect of streptolysin S on keratinocyte signaling during Streptococcus pyogenes infection. During infection, SLS induces osmotic stress, which leads to loss of phospho-Akt and subsequent activation of the p38 MAPK pathway. Activation of p38 leads to NF-κB nuclear localization, which drives the production of inflammatory cytokines. We hypothesize that this inflammatory cytokine production leads to an autocrine signaling loop through cytokine and/or death receptor proteins, ultimately culminating in the induction of programmed cell death in infected keratinocytes. Nec-1, necrostatin-1.
